Pathway figure: gp130 cytokines and receptors activate downstream signaling pathways
Paper: GP130 Cytokines in Breast Cancer and Bone. Tolu Omokehinde, et al. Cancers (Basel). 2020 Feb;12(2):326. PMC7072680, F1
Text mining of the figure suggests these Homo sapiens genes: LIF, OSM, CNTF, LIFR, OSMR, CNTFR, EBI3
Text mining of the figure suggests these Mus musculus genes: Lif, Osm, Cntf, Osmr, Cntfr, Ebi3

Caption: gp130 cytokines and receptors activate downstream signaling pathways. Receptors: dark gray = glycoprotein130 (gp130) co-receptor, green = leukemia inhibitory factor (LIF) receptor (LIFR), blue = oncostatin M (OSM) receptor (OSMR), light pink = WSX-1 (interleukin 27 receptor subunit alpha), yellow = ciliary neurotrophic factor (CNTF) receptor (CNTFR), dark pink = interleukin-6 (IL-6) receptor (IL-6R), orange = interleukin-11 (IL-11) receptor (IL-11R), light gray = Epstein-Barr virus induced 3 (EBI3), and EBI3+IL-27p28 (IL-30) = interleukin-27 (IL-27). LIF, OSM, CNTF, IL-6, Il-11, and IL-27 bind to their cytokine-specific receptors to activate major downstream signaling pathways: the Janus-activated kinase (JAK)–signal transducer and activator of transcription (STAT) pathway, the Ras-Raf mitogen-activated protein kinase (MAPK and MEK/ERK) signaling cascade, and the phosphatidylinositol 3-kinase-dependent (PI3K/AKT) pathway.
